GP1BA+GP1BB
Organism: Homo sapiens
Identifier: complex of P07359_P13224

Regulation collected from pathway and interaction resources:
- GP5+GP9 complex acts on GP1BA+GP1BB [Cellinker; PMID 19286885]
- Signalling regulators without a cited paper, each acts on GP1BA+GP1BB: F2, VWF [CellPhoneDB]

Intercellular roles and location: adhesion, cell adhesion, cell surface, cell surface ligand, intracellular, matrix adhesion, plasma membrane, plasma membrane transmembrane, receptor, transmembrane